Cg3261 - Corynebacteriaceae
Corynebacteriaceae, RegPrecise 3

Biological process: Multidrug resistance; Multidrug efflux
Regulator family: GntR/Others
Regulator type: Transcription factor
Genomes: Corynebacterium efficiens YS-314 (1 genes); Corynebacterium glutamicum ATCC 13032 (1 genes); Corynebacterium diphtheriae NCTC 13129 (3 genes); Corynebacterium jeikeium K411 (3 genes); Corynebacterium urealyticum DSM 7109 (6 genes); Corynebacterium aurimucosum ATCC 700975 (3 genes); Corynebacterium amycolatum SK46 (3 genes)
Most common sites: TAGGGTTAGTTACCTGAGTAACTAACCAAT, TAGGGTTAGTTATATGAGTAACCAACCATC, TATGGTTAGTTACATGAGTAACCAACCAAC, TATGGTTAGTTACACAAGTAACCAACCAAC, TATGGTTGGTTACACAAGTAACTAACCGAC, TTAGGTTTATGACCTACATGGTAAACCCCA

Regulated gene orthologs, most conserved first:
- lp_2742 (Transcriptional regulator, GntR family): 7 of 7 genomes (CE2809, cg3261, DIP2280, jk0088, cur_0107, cauri_2429, CORAM0001_0934)
- lp_2743 (ABC-type multidrug transport system, ATPase component): 5 of 7 genomes (DIP2279, jk0089, cur_0108, cauri_2428, CORAM0001_0935)
- lp_2744 (ABC-type multidrug transport system, permease component): 5 of 7 genomes (DIP2278, jk0090, cur_0109, cauri_2427, CORAM0001_0936)
